Relations of Homo sapiens SLC25A24 in Comparative Toxicogenomics Database, through Pathway Commons
This database curates links between chemicals and genes. Its gene-to-gene pairs are inferred by rule, often only because both genes are linked to the same chemical, so the cited papers may not show a direct effect.

SLC25A24 has its expression controlled by FGF2 [PMID 37664457].
SLC25A24 is affected by 17beta-estradiol [PMID 31614463]; 2,3,7,8-tetrachlorodibenzodioxine [PMID 20106945, 21632981, 28213091]; 4,4'-sulfonyldiphenol [PMID 34186270]; Arsenic [PMID 25304211]; Bisphenol B [PMID 34186270]; CGP 52608 [PMID 28238834]; aristolochic acid A [PMID 33212167]; atrazine [PMID 22378314]; benzo[a]pyrene diol epoxide I [PMID 19150397]; bis(2-chloroethyl) sulfide [PMID 25102026]; bisphenol A [PMID 37567409]; cadmium atom [PMID 24376830, 35301059]; cisplatin [PMID 21151649, 27392435, 27594783]; clozapine [PMID 34122009]; cobalt dichloride [PMID 19320972]; copper(II) sulfate [PMID 19549813, 20599845]; dicrotophos [PMID 28302478]; hydrogen peroxide [PMID 18951874, 20044591]; ivermectin [PMID 32959892]; perfluorooctanoic acid [PMID 26879310]; pioglitazone [PMID 30031879]; quercetin [PMID 21632981]; sodium arsenite [PMID 28713220]; sodium dodecyl sulfate [PMID 31734321]; temozolomide [PMID 31758290].
SLC25A24 is affected by theophylline [PMID 18951874]; valproic acid [PMID 24935251, 29154799]; zoledronic acid [PMID 24714768].
SLC25A24 is in a complex with RORA.